Compound: Bocconarborine A
KEGG compound C12196
Also called: (+/-)-Bocconarborine A

[Properties]
Formula: C44H36N2O9
Exact mass: 736.2421
Mol weight: 736.76

[Cross-references]
PubChem: 14342
KNApSAcK: C00027194
NIKKAJI: J2.781.384D
